Relations of Homo sapiens RRAGB in Comparative Toxicogenomics Database, through Pathway Commons
Pathway Commons computed the links between genes from records about chemicals. Many just mean that two genes share a chemical or a treatment in the cited papers.

RRAGB is affected by Bisphenol B [PMID 34186270]; CGP 52608 [PMID 28238834]; Resveratrol [PMID 23557933]; aristolochic acid A [PMID 33212167]; benzene [PMID 19162166]; benzo[a]pyrene [PMID 27901495]; benzo[a]pyrene diol epoxide I [PMID 20382639]; butanal [PMID 26079696]; cadmium atom [PMID 35301059]; cyclosporin A [PMID 25562108]; doxorubicin [PMID 29803840]; ethanol [PMID 23378141]; folic acid [PMID 23378141]; methylarsonous acid [PMID 23487506]; methylmercury chloride [PMID 28001369]; nickel atom [PMID 24768652]; paracetamol [PMID 26690555]; pentanal [PMID 26079696]; rifampicin [PMID 24552687]; silicon dioxide [PMID 25895662]; temozolomide [PMID 31758290]; urethane [PMID 28818685]; valproic acid [PMID 29154799]; zearalenone [PMID 19371625].
RRAGB is in a complex with RORA.